# Thromboxane A2 receptor  TBXA2R (Thromboxane A2 receptor, TBXA2R, UniProt P21731)

Organism: Homo sapiens

## Function
Receptor for thromboxane A2 (TXA2), a potent stimulator of platelet aggregation. The activity of this receptor is mediated by a G-protein that activates a phosphatidylinositol-calcium second messenger system. In the kidney, the binding of TXA2 to glomerular TP receptors causes intense vasoconstriction. Activates phospholipase C. Isoform 1 activates adenylyl cyclase. Isoform 2 inhibits adenylyl cyclase

## Reactions it takes part in
Thromboxane A2 => Thromboxane A2 receptor  TBXA2R